Icam1 (MGI:MGI:96392)
Organism: Mus musculus
Type: Gene Ontology causal activity model

Annotated activities:
- Icam1 has integrin binding [sequence orthology: PMID 23620790]
- Icam1 acts causally upstream of or within T cell extravasation [mutant phenotype: PMID 17344467]
- Icam1 acts causally upstream of or within leukocyte cell-cell adhesion [mutant phenotype: PMID 8562500]
- Icam1 acts causally upstream of or within T cell antigen processing and presentation [direct assay: PMID 2479693]
- Icam1 acts causally upstream of or within cell adhesion mediated by integrin [direct assay: PMID 10601245]
- Icam1 acts causally upstream of or within cellular response to glucose stimulus [direct assay: PMID 17670746]
- Icam1 acts causally upstream of or within cellular response to leukemia inhibitory factor [expression pattern: PMID 20439489]
- Icam1 acts causally upstream of or within cell adhesion [direct assay: PMID 10528208]
- Icam1 acts causally upstream of or within regulation of ruffle assembly [direct assay: PMID 23372835]
Other statements:
- Icam1 (located in external side of plasma membrane (part of CD4-positive, alpha-beta T cell)) [direct assay: PMID 16973387]
- Icam1 (located in external side of plasma membrane (part of CD8-positive, alpha-beta T cell)) [direct assay: PMID 16973387]
- Icam1 (located in external side of plasma membrane) [direct assay: PMID 18684012]
- Icam1 (located in immunological synapse (part of T-helper 1 cell)) [direct assay: PMID 14973438]